PECAM1 interactions
Signed pathway graph from Reactome. Organism: Homo sapiens.

PECAM-1:PECAM-1 is a complex of PECAM1
PECAM-1:PECAM-1 activates or gives rise to (+) p-PECAM1:p-PECAM1; ADP
ATP activates or gives rise to (+) p-PECAM1:p-PECAM1; ADP
PECAM-1:integrin alpha-V beta-3 complex is a complex of PECAM1, Integrin alpha-V beta-3
PECAM-1:PLC gamma1 complex is a complex of PLCG1, PECAM1
PECAM-1:SHP-1 complex is a complex of PECAM1, PTPN6
PECAM-1:SHP-2 complex is a complex of UniProt:Q06124 PTPN11 subunit 1 597 1-597, PECAM1
PECAM-1:SHIP1 complex is a complex of PECAM1, UniProt:Q92835 INPP5D subunit 1 1189 1-1189

Genes (5): INPP5D, PECAM1, PLCG1, PTPN11, PTPN6